Pathway figure: Graphical illustration of proposed DEX-mediated preservation of mitochondrial fusion and fission involved in regulating HIF-1a/HO-1 pathway
Paper: Dexmedetomidine ameliorates endotoxin-induced acute lung injury in vivo and in vitro by preserving mitochondrial dynamic equilibrium through the HIF-1a/HO-1 signaling pathway. Jia Shi, et al. Redox Biol. 2021 May;41:101954. PMC8027777, Fig. 9
Automatic matches of the figure's words to Homo sapiens gene names (unchecked): MFN1, OPA1, FIS1, MFN2

Caption: Graphical illustration of proposed DEX-mediated preservation of mitochondrial fusion and fission involved in regulating HIF-1a/HO-1 pathway. When LPS was administrated to C57BL/6J mice or NR8383 alveolar macrophages, DEX activated HIF-1a/HO-1 pathway, led to HIF-1a translocated into nuclear, heterodimerization with HIF-1β, which binds to hypoxia-response elements (HREs) to induce target gene of HO-1 expression. Meanwhile, pretreatment with DEX upregulated the expressions of mitochondrial fusion proteins Mfn1, Mfn2, OPA1, yet downregulated the expressions of mitochondrial fusion proteins Drp1, Fis1, accompanied with improved mitochondrial morphology and dysfunction in HIF-1a/HO-1 dependent pathway. Of note, DEX as a specific agonist of α2-adrenoceptor exerted efficacy of decreased sympathetic tone while increased vagal tone, thus, further studies were needed to validate the upstream mechanism of HIF-1a/HO-1pathway that DEX aimed at, and the relationship between HIF-1a/HO-1pathway and sympathetic or vagal tone in this area of research.
